One subsystem of OptFlux repository model iCyp752, a genome-scale metabolic model of an organism that the file does not name: 2 reactions and 2 genes.
The model file names no subsystems; reactions are grouped by the subsystem or pathway that their identifiers have in BiGG, VMH, KEGG or MetaCyc, so a group may be only a fragment of its pathway.

1. L-Lysine carboxy-lyase, EC 4.1.1.18
   H+ + L-Lysine => CO2 + Cadaverine  (cytosol)
   Genes: PCC8801_2338

2. Butanoyl-CoA:(acceptor) 2,3-oxidoreductase, EC 1.3.99.2
   NADH + H+ + Crotonyl-CoA => NAD + Butyryl-CoA  (cytosol)
   Genes: PCC8801_0028

Genes: PCC8801_2338, PCC8801_0028

Subsystem: Lysine degradation